# (Gal)2 (GlcNAc)5 (LFuc)3 (Man)3
KEGG glycan G01808

## Properties
* Mass: 2283.1
* Composition: (Gal)2 (GlcNAc)5 (LFuc)3 (Man)3
